Metabolic pathway of ketosis and tissues ketolysis
Ketogenic Diet for Obesity: Friend or Foe?. Antonio Paoli. Int J Environ Res Public Health. 2014 Feb;11(2):2092-2107. PMC3945587, F3
